Pathway: L-tryptophan biosynthesis
Organism: Staphylococcus aureus (strain COL)

Class: Amino-acid biosynthesis

Sub-pathway: L-tryptophan from chorismate
Step 2 of 5: Anthranilate phosphoribosyltransferase, gene trpD (SACOL1405), UniProt Q9RL77, EC 2.4.2.18
  N-(5-phospho-beta-D-ribosyl)anthranilate + diphosphate = 5-phospho-alpha-D-ribose 1-diphosphate + anthranilate [RHEA:11768]
  Cofactors: Mg(2+)
  Function: Catalyzes the transfer of the phosphoribosyl group of 5-phosphorylribose-1-pyrophosphate (PRPP) to anthranilate to yield N-(5'-phosphoribosyl)-anthranilate (PRA).
  Evidence for the pathway: by sequence model
Step 3 of 5: N-(5'-phosphoribosyl)anthranilate isomerase, gene trpF (SACOL1407), UniProt Q5HG48, EC 5.3.1.24
  N-(5-phospho-beta-D-ribosyl)anthranilate = 1-(2-carboxyphenylamino)-1-deoxy-D-ribulose 5-phosphate [RHEA:21540]
  Evidence for the pathway: by sequence model
Step 4 of 5: Indole-3-glycerol phosphate synthase, gene trpC (SACOL1406), UniProt Q9RL78, EC 4.1.1.48
  1-(2-carboxyphenylamino)-1-deoxy-D-ribulose 5-phosphate + H(+) = (1S,2R)-1-C-(indol-3-yl)glycerol 3-phosphate + CO2 + H2O [RHEA:23476]
  Evidence for the pathway: by sequence model
Step 5 of 5: Tryptophan synthase alpha chain, gene trpA (SACOL1409), UniProt Q5HG46, EC 4.2.1.20
  (1S,2R)-1-C-(indol-3-yl)glycerol 3-phosphate + L-serine = D-glyceraldehyde 3-phosphate + L-tryptophan + H2O [RHEA:10532]
  Function: The alpha subunit is responsible for the aldol cleavage of indoleglycerol phosphate to indole and glyceraldehyde 3-phosphate.
  Evidence for the pathway: by sequence model
Step 5 of 5: Tryptophan synthase beta chain, gene trpB (SACOL1408), UniProt Q5HG47, EC 4.2.1.20
  (1S,2R)-1-C-(indol-3-yl)glycerol 3-phosphate + L-serine = D-glyceraldehyde 3-phosphate + L-tryptophan + H2O [RHEA:10532]
  Cofactors: pyridoxal 5'-phosphate
  Evidence for the pathway: by sequence model
